One subsystem of Published model iRS1597, a genome-scale metabolic model of Arabidopsis thaliana: 19 reactions and 36 genes.
The model file names no subsystems; reactions are grouped by the subsystem or pathway that their identifiers have in BiGG, VMH, KEGG or MetaCyc, so a group may be only a fragment of its pathway.

- UDP + Dolichyl beta-D-glucosyl phosphate <=> UDP-glucose + Dolichyl phosphate in the cytoplasm. UDPglucose:dolichyl-phosphate beta-D-glucosyltransferase, encoded by AT2G39630.
- GDP + Dolichyl phosphate D-mannose => GDP-mannose + Dolichyl phosphate in the cytoplasm. GDPmannose:dolichyl-phosphate O-beta-D-mannosyltransferase, encoded by DPMS1 [AT1G20575].
- UMP + N-Acetyl-D-glucosaminyldiphosphodolichol => UDP-N-acetyl-D-glucosamine + Dolichyl phosphate in the cytoplasm. UDP-N-acetyl-D-glucosamine:dolichyl-phosphate N-acetyl-D-glucosamine, encoded by GPT [AT2G41490] or AT3G57220.
- UDP-N-acetyl-D-glucosamine + Glycan (G00001_c) => UDP + Glycan (G00002_c) in the cytoplasm. R05970_c, encoded by AT4G16710 or AT4G18230.
- Glycan (G00002_c) + Glycan (G10614_c) => GDP + Glycan (G00003_c) in the cytoplasm. R05972_c, encoded by AT1G16570.
- Glycan (G00003_c) + Glycan (G10614_c) => GDP + Glycan (G00004_c) in the cytoplasm. R05973_c, encoded by AT1G78800.
- UDP-N-acetyl-D-glucosamine + Glycan (G00012_c) <=> UDP + Glycan (G00013_c) in the cytoplasm. R05983_c, encoded by CGL1 [AT4G38240].
- 2 H2O + Glycan (G00013_c) => 2 D-Mannose + Glycan (G00014_c) in the cytoplasm. R05984_c, encoded by GMII [AT5G14950].
- 4 H2O + Glycan (G00011_c) <=> 4 D-Mannose + Glycan (G00012_c) in the cytoplasm. R05982_c, encoded by MNS3 [AT1G30000].
- (GlcNAc)2(Man)4(PP-Dol)1 + Glycan (G10614_c) => GDP + Glycan (G00006_c) in the cytoplasm. GDP-mannose:glycolipid 1,2-alpha-D-mannosyltransferase, no gene assigned.
- Dolichyl phosphate D-mannose + Glycan (G00006_c) => Dolichyl phosphate + Glycan (G10595_c) in the cytoplasm. R06258_c, encoded by CALS1 [AT1G05570] or AT1G11880 or AT1G14070 or FUT6 [AT1G14080] or EBS3 [AT1G16900] or EBS1 [AT1G71220] or FUT13 [AT1G71990] or AT1G78800 or FUT2 [AT2G03210] or CALS5 [AT2G13680] or FUT10 [AT2G15350] or FUT5 [AT2G15370] or LEW3 [AT2G40190] or AT2G44660 or GAUT9 [AT3G02350] or QUA1 [AT3G25140] or SQD2 [AT5G01220] or ALG10 [AT5G02410] or AT5G14850 or PNT1 [AT5G22130] or AT5G38460.
- Dolichyl phosphate D-mannose + Glycan (G10595_c) => Dolichyl phosphate + Glycan (G10596_c) in the cytoplasm. R06259_c, encoded by CALS1 [AT1G05570] or AT1G11880 or AT1G14070 or FUT6 [AT1G14080] or EBS3 [AT1G16900] or EBS1 [AT1G71220] or FUT13 [AT1G71990] or AT1G78800 or FUT2 [AT2G03210] or CALS5 [AT2G13680] or FUT10 [AT2G15350] or FUT5 [AT2G15370] or LEW3 [AT2G40190] or AT2G44660 or GAUT9 [AT3G02350] or QUA1 [AT3G25140] or SQD2 [AT5G01220] or ALG10 [AT5G02410] or AT5G14850 or PNT1 [AT5G22130] or AT5G38460.
- Dolichyl phosphate D-mannose + Glycan (G10597_c) => Dolichyl phosphate + Glycan (G00007_c) in the cytoplasm. R06261_c, encoded by CALS1 [AT1G05570] or AT1G11880 or AT1G14070 or FUT6 [AT1G14080] or EBS3 [AT1G16900] or EBS1 [AT1G71220] or FUT13 [AT1G71990] or AT1G78800 or FUT2 [AT2G03210] or CALS5 [AT2G13680] or FUT10 [AT2G15350] or FUT5 [AT2G15370] or LEW3 [AT2G40190] or AT2G44660 or GAUT9 [AT3G02350] or QUA1 [AT3G25140] or SQD2 [AT5G01220] or ALG10 [AT5G02410] or AT5G14850 or PNT1 [AT5G22130] or AT5G38460.
- Glycan (G00007_c) + Glycan (G10618_c) => Dolichyl phosphate + Glycan (G10598_c) in the cytoplasm. R06262_c, encoded by CALS1 [AT1G05570] or AT1G11880 or AT1G14070 or FUT6 [AT1G14080] or EBS3 [AT1G16900] or EBS1 [AT1G71220] or FUT13 [AT1G71990] or AT1G78800 or FUT2 [AT2G03210] or CALS5 [AT2G13680] or FUT10 [AT2G15350] or FUT5 [AT2G15370] or LEW3 [AT2G40190] or AT2G44660 or GAUT9 [AT3G02350] or QUA1 [AT3G25140] or SQD2 [AT5G01220] or ALG10 [AT5G02410] or AT5G14850 or PNT1 [AT5G22130] or AT5G38460.
- Glycan (G10598_c) + Glycan (G10618_c) => Dolichyl phosphate + Glycan (G10599_c) in the cytoplasm. R06263_c, encoded by CALS1 [AT1G05570] or AT1G11880 or AT1G14070 or FUT6 [AT1G14080] or EBS3 [AT1G16900] or EBS1 [AT1G71220] or FUT13 [AT1G71990] or AT1G78800 or FUT2 [AT2G03210] or CALS5 [AT2G13680] or FUT10 [AT2G15350] or FUT5 [AT2G15370] or LEW3 [AT2G40190] or AT2G44660 or GAUT9 [AT3G02350] or QUA1 [AT3G25140] or SQD2 [AT5G01220] or ALG10 [AT5G02410] or AT5G14850 or PNT1 [AT5G22130] or AT5G38460.
- Glycan (G10599_c) + Glycan (G10618_c) => Dolichyl phosphate + Glycan (G00008_c) in the cytoplasm. R06264_c, encoded by CALS1 [AT1G05570] or AT1G11880 or AT1G14070 or FUT6 [AT1G14080] or EBS3 [AT1G16900] or EBS1 [AT1G71220] or FUT13 [AT1G71990] or AT1G78800 or FUT2 [AT2G03210] or CALS5 [AT2G13680] or FUT10 [AT2G15350] or FUT5 [AT2G15370] or LEW3 [AT2G40190] or AT2G44660 or GAUT9 [AT3G02350] or QUA1 [AT3G25140] or SQD2 [AT5G01220] or ALG10 [AT5G02410] or AT5G14850 or PNT1 [AT5G22130] or AT5G38460.
- Protein asparagine + Glycan (G00008_c) => Dolichyl diphosphate + Glycan (G00009_c) in the cytoplasm. R05976_c, encoded by ATDAD1 [AT1G32210] or AT1G76400 or DGL1 [AT5G66680].
- H2O + Dolichyl diphosphate => Orthophosphate + H+ + Dolichyl phosphate in the cytoplasm. Dolichyl-diphosphate phosphohydrolase, encoded by LPPgamma [AT5G03080].
- H2O + Glycan (G00009_c) => D-Glucose + Glycan (G00171_c) in the cytoplasm. R05979_c, encoded by AT1G24320.

Subsystem: N-Glycan biosynthesis